7-hydroxydodecanoate (cpd34708) in ModelSEED biochemistry

formula C12H23O3, charge -1, mass 215.312; SMILES CCCCCC(O)CCCCCC(=O)[O-]; InChIKey BNWKMHUFFKDAMV-UHFFFAOYSA-M

Synonyms: 7-hydroxydodecanoic acid; 7-hydroxylaurate; 7-hydroxylauric acid

MetaCyc CPD-17637; ChEBI 84921

Formed in:
- O2 + ddca + Reduced flavin <=> H2O + H+ + Flavin + 7-hydroxydodecanoate (rxn45752, EC 1.14.14.130)
- O2 + ddca + reduced [NADPH--hemoprotein reductase] <=> H2O + H+ + 7-hydroxydodecanoate + oxidized [NADPH--hemoprotein reductase] (rxn52019)
Consumed in:
- ATP + CoA + 7-hydroxydodecanoate <=> PPi + AMP + 7-hydroxydodecanoyl-CoA (rxn42506)